L-histidine biosynthesis in Yersinia pestis bv. Antiqua (strain Angola)

Class: Amino-acid biosynthesis

Sub-pathway: L-histidine from 5-phospho-alpha-D-ribose 1-diphosphate
Step 1 of 9: ATP phosphoribosyltransferase, gene hisG (YpAngola_A3169), UniProt A9R2K3, EC 2.4.2.17
  1-(5-phospho-beta-D-ribosyl)-ATP + diphosphate = 5-phospho-alpha-D-ribose 1-diphosphate + ATP [RHEA:18473]
  Cofactors: Mg(2+)
  Regulation: Feedback inhibited by histidine.
  Location: Cytoplasm
  Evidence for the pathway: by sequence model
Step 4 of 9: 1-(5-phosphoribosyl)-5-[(5-phosphoribosylamino)methylideneamino] imidazole-4-carboxamide isomerase, gene hisA (YpAngola_A3174), UniProt A9R2K8, EC 5.3.1.16
  1-(5-phospho-beta-D-ribosyl)-5-[(5-phospho-beta-D-ribosylamino)methylideneamino]imidazole-4-carboxamide = 5-[(5-phospho-1-deoxy-D-ribulos-1-ylimino)methylamino]-1-(5-phospho-beta-D-ribosyl)imidazole-4-carboxamide [RHEA:15469]
  Location: Cytoplasm
  Evidence for the pathway: by sequence model
Step 7 of 9: Histidinol-phosphate aminotransferase, gene hisC (YpAngola_A3171), UniProt A9R2K5, EC 2.6.1.9
  L-histidinol phosphate + 2-oxoglutarate = 3-(imidazol-4-yl)-2-oxopropyl phosphate + L-glutamate [RHEA:23744]
  Cofactors: pyridoxal 5'-phosphate
  Evidence for the pathway: by sequence model
